Sesquiterpene biosynthesis in Gibberella fujikuroi (strain CBS 195.34 / IMI 58289 / NRRL A-6831) (Bakanae and foot rot disease fungus) (Fusarium fujikuroi)

Class: Sesquiterpene biosynthesis

Member: Terpene cyclase 4, gene Ffsc4, UniProt S0ECT9, EC 4.2.3.-
  (2E,6E)-farnesyl diphosphate + H2O => koraiol + diphosphate [RHEA:66640] PMID:23335243
  Cofactors: Mg(2+)
  Evidence for the pathway: experimental (PMID:23335243)
Member: Terpene cyclase 6, gene Ffsc6, UniProt S0EGZ9, EC 4.2.3.-
  (2E,6E)-farnesyl diphosphate + H2O => (-)-alpha-acorenol + diphosphate [RHEA:66636] PMID:23335243
  Cofactors: Mg(2+)
  Function: Terpene cyclase that catalyzes the cyclization of farnesyl diphosphate (FPP) to the spirocyclic sesquiterpene alpha-acorenol.
  Evidence for the pathway: experimental (PMID:23335243)
